Organisms with evidence: Arabidopsis thaliana col, Spinacia oleracea
Source: MetaCyc

Steps:
1. choline + oxygen + 2 reduced ferredoxin [iron-sulfur] cluster + 2 H+ => betaine aldehyde hydrate + H2O + 2 oxidized ferredoxin [iron-sulfur] cluster (EC 1.14.15.7)
   enzyme: choline monooxygenase [Spinacia oleracea], encoded by CMO (O04121)
2. betaine aldehyde hydrate <=> betaine aldehyde + H2O (spontaneous)
3. betaine aldehyde + NAD+ + H2O <=> 2 H+ + glycine betaine + NADH (EC 1.2.1.8)
   enzyme: betaine aldehyde dehydrogenase [Arabidopsis thaliana], encoded by ALDH10A9 (At3g48170); located in peroxisome
   enzyme: betaine aldehyde dehydrogenase [Hordeum vulgare], encoded by BADH (Q40024)
   enzyme: betaine aldehyde dehydrogenase [Escherichia coli], encoded by betB (b0312); activated by K+; inhibited by choline (competitive), acetaldehyde (competitive), phenylacetaldehyde (competitive), benzaldehyde (competitive), 3-methylbutanal (competitive), D-glyceraldehyde (competitive), N-dimethylethanolamine (competitive), p-chloromercuribenzoate, N-monomethylethanolamine (competitive), trimethylacetaldehyde (competitive), butyrylcholine (competitive), tetramethylammonium (competitive), Zn2+, Hg2+; located in cytosol
   enzyme: betaine aldehyde dehydrogenase [Sinorhizobium meliloti], encoded by betB (R00948)
   enzyme: betaine aldehyde dehydrogenase [Homo sapiens], encoded by ALDH7A1 (P49419)
   enzyme: betaine aldehyde dehydrogenase, gene not recorded
   enzyme: betaine aldehyde dehydrogenase [Bacillus subtilis], encoded by gbsA (BSU31060); cofactors: NADP+, NAD+; activated by K+ (allosteric), L-proline (allosteric), glycine betaine (allosteric)
   enzyme: betaine aldehyde dehydrogenase [Aspergillus fumigatus A1163], encoded by BADH (B0YA56); located in cytosol
   enzyme: betaine aldehyde dehydrogenase [Spinacia oleracea], encoded by gbsA

Genes (6): CMO, ALDH10A9, BADH, betB, ALDH7A1, gbsA

This is the pathway glycine betaine biosynthesis III (plants)

Identifier: PWY1F-353
Synonyms: glycine betaine biosynthesis
Pathway class: Betaine Biosynthesis
Linked pathways: choline -> choline biosynthesis I
Expected taxonomic range: Viridiplantae
References: PMID 12228495, 12192001, 12730887, 12841603, 15802867, 10896953, 11378169

Summary:
General Background

Glycine betaine (N,N,N-trimethylglycine) is a very efficient osmolyte found in a wide range of bacteria and plants, where it is accumulated at high cytoplasmic concentrations in response to osmotic stress, to act as an osmoprotectant. In addition to its osmoprotectant activity, glycine betaine is also a potent protectant against mutagenic compounds [PMID 12730887, 15802867] and radiation-induced damage [PMID 12841603].

Glycine betaine can either be taken up directly from the environment, or synthesized. A common biosynthesis pathway for glycine betaine is from choline, utilizing a two-step pathway with betaine aldehyde as intermediate. This pathway is conserved in bacteria and plants, but shows divergence in the enzymes involved. Gram-negative bacteria, Gram-positive bacteria and higher plants all use a betaine aldehyde dehydrogenase (EC 1.2.1.8) to catalyze the conversion of betaine aldehyde to glycine betaine. The choline-to-betaine aldehyde reaction, however, is divergent: Gram-negative bacteria such as Escherichia coli, Pseudomonas aeruginosa, and Sinorhizobium meliloti utilize a choline dehydrogenase (EC 1.1.99.1) (see glycine betaine biosynthesis I (Gram-negative bacteria)), Gram-positive bacteria, such as Bacillus subtilis, use an alcohol dehydrogenase (EC 1.1.1.1) (see glycine betaine biosynthesis II (Gram-positive bacteria)), while high plants use a choline monooxygenase (EC 1.14.15.7) (this pathway).

Certain Gram-positive bacteria, such as Arthrobacter pascens and Arthrobacter globiformis, as well as the fungus Cylindrocarpon didymun, use yet another enzyme to catalyze this conversion: they use a soluble choline oxidase that catalyzes both steps (see choline degradation II).

There exists at least one more variation for the synthesis of glycine betaine, which is found in several halotolerant bacteria. The pathway was found in Halorhodospira halochloris (previously known as Ectothiorhodospira halochloris) and several other organisms, which synthesize glycine betaine from glycine through a series of methylation reactions [PMID 10896953] (see glycine betaine biosynthesis IV (from glycine)). However, since methylation reactions are among the most energy-consuming processes in nature (the regeneration of one active methyl group of S-adenosylmethionine costs the cell 12 ATP equivalents), it is not surprising that this pathway is less common.

About This Pathway

Glycine betain biosynthesis in plants differs from that in bacteria and animal. Plants convert choline to betaine aldehyde by the activity of choline monooxygenase, a Rieske type iron-sulfur-containing enzyme, whereas bacteria and animals catalyze this reaction utilizing either choline dehydrogenase or choline oxidase.

The two enzymes of this pathway have been characterized in plants including spinach and sugar beet. Arabidopsis is generally considered a non-glycine betaine accumulating plant [PMID 12192001], yet data suggests the endogenous glycine betaine level can be induced by cold acclimation and water stress [PMID 11378169].
